MNXR189596: Phosphatidylglycerol synthase (Saureus)

Reaction: 50 CMP (MNXM1103302) + Phosphatidylglycerophosphate (Saureus) (MNXM92565) = 50 sn-glycerol 3-phosphate (MNXM66) + CDPdiacylglycerol (Saureus) (MNXM90614)
Not balanced or not checked.

The same reaction in each source database:
- BiGG PGSA_SA (Phosphatidylglycerol synthase (Saureus)): CMP C9H12N3O8P + H+ + 0.02 Phosphatidylglycerophosphate (Saureus) = Glycerol 3-phosphate + 0.02 CDPdiacylglycerol (Saureus)
- ModelSEED rxn10875 (Phosphatidylglycerol synthase (Saureus); PGSA_SA): Glycerol-3-phosphate + 0.02 CDPdiacylglycerol (Saureus) = CMP + H+ + 0.02 Phosphatidylglycerophosphate (Saureus)
